Relations of Homo sapiens PDE6B in HumanCyc, through Pathway Commons
These relations were computed from reaction records, so a cited paper may support only one of the underlying steps.

PDE6B controls production of mononucleotide.
PDE6B is in a complex with PDE6A; PDE6H.